Relations of Homo sapiens LINC01484 in Comparative Toxicogenomics Database, through Pathway Commons

LINC01484 is affected by S-(1,2-dichlorovinyl)-L-cysteine [PMID 35811015]; aflatoxin B1 [PMID 30157460]; birabresib [PMID 35486664].